# Herpetic meningoencephalitis
Organism: Homo sapiens
Source: DisGeNet, disease

Members (6):
IRF3, TBK1, TICAM1, TLR3, TRAF3, UNC93B1